Organism: Escherichia coli (strain UTI89 / UPEC)

Sub-pathway: 5-formamido-1-(5-phospho-D-ribosyl)imidazole-4-carboxamide from 5-amino-1-(5-phospho-D-ribosyl)imidazole-4-carboxamide (10-formyl THF route)
Step 1 of 1: Bifunctional purine biosynthesis protein PurH, gene purH (UTI89_C3814), UniProt Q1R5X1, EC 2.1.2.3, 3.5.4.10
  (6R)-10-formyltetrahydrofolate + 5-amino-1-(5-phospho-beta-D-ribosyl)imidazole-4-carboxamide = 5-formamido-1-(5-phospho-D-ribosyl)imidazole-4-carboxamide + (6S)-5,6,7,8-tetrahydrofolate [RHEA:22192]
  IMP + H2O = 5-formamido-1-(5-phospho-D-ribosyl)imidazole-4-carboxamide [RHEA:18445]
  Evidence for the pathway: by sequence model

Sub-pathway: IMP from 5-formamido-1-(5-phospho-D-ribosyl)imidazole-4-carboxamide
Step 1 of 1: Bifunctional purine biosynthesis protein PurH, gene purH (UTI89_C3814), UniProt Q1R5X1, EC 2.1.2.3, 3.5.4.10
  (6R)-10-formyltetrahydrofolate + 5-amino-1-(5-phospho-beta-D-ribosyl)imidazole-4-carboxamide = 5-formamido-1-(5-phospho-D-ribosyl)imidazole-4-carboxamide + (6S)-5,6,7,8-tetrahydrofolate [RHEA:22192]
  IMP + H2O = 5-formamido-1-(5-phospho-D-ribosyl)imidazole-4-carboxamide [RHEA:18445]
  Evidence for the pathway: by sequence model

Sub-pathway: N(2)-formyl-N(1)-(5-phospho-D-ribosyl)glycinamide from N(1)-(5-phospho-D-ribosyl)glycinamide (formate route)
Step 1 of 1: Formate-dependent phosphoribosylglycinamide formyltransferase, gene purT (UTI89_C2052), UniProt Q1RAT6, EC 6.3.1.21
  N(1)-(5-phospho-beta-D-ribosyl)glycinamide + formate + ATP => N(2)-formyl-N(1)-(5-phospho-beta-D-ribosyl)glycinamide + ADP + phosphate + H(+) [RHEA:24829]
  Function: Involved in the de novo purine biosynthesis. Catalyzes the transfer of formate to 5-phospho-ribosyl-glycinamide (GAR), producing 5-phospho-ribosyl-N-formylglycinamide (FGAR). Formate is provided by PurU via hydrolysis of 10-formyl-tetrahydrofolate.
  Evidence for the pathway: by sequence model

Sub-pathway: 5-amino-1-(5-phospho-D-ribosyl)imidazole from N(2)-formyl-N(1)-(5-phospho-D-ribosyl)glycinamide
Step 1 of 2: Phosphoribosylformylglycinamidine synthase, gene purL (UTI89_C2877), UniProt Q1R8H7, EC 6.3.5.3
  N(2)-formyl-N(1)-(5-phospho-beta-D-ribosyl)glycinamide + L-glutamine + ATP + H2O = 2-formamido-N(1)-(5-O-phospho-beta-D-ribosyl)acetamidine + L-glutamate + ADP + phosphate + H(+) [RHEA:17129]
  Location: Cytoplasm
  Function: Phosphoribosylformylglycinamidine synthase involved in the purines biosynthetic pathway. Catalyzes the ATP-dependent conversion of formylglycinamide ribonucleotide (FGAR) and glutamine to yield formylglycinamidine ribonucleotide (FGAM) and glutamate.
  Evidence for the pathway: by sequence model
Step 2 of 2: Phosphoribosylformylglycinamidine cyclo-ligase, gene purM (UTI89_C2815), UniProt Q1R8N9, EC 6.3.3.1
  2-formamido-N(1)-(5-O-phospho-beta-D-ribosyl)acetamidine + ATP = 5-amino-1-(5-phospho-beta-D-ribosyl)imidazole + ADP + phosphate + H(+) [RHEA:23032]
  Location: Cytoplasm
  Evidence for the pathway: by sequence model

Pathway: IMP biosynthesis via de novo pathway (purine metabolism) in Escherichia coli (strain UTI89 / UPEC).
